Curated chemical-gene interactions, Comparative Toxicogenomics Database
Organism: Gallus gallus

The compound results in decreased expression of mRNA:
- EPHA4, EPHB2, EPHB3, PAX1, PAX3, TCF15 (PMID 33049266)

The compound results in increased expression of mRNA:
- BAX (PMID 33049266)
- BMP2 (PMID 17279577)

The compound results in decreased phosphorylation of protein:
- CFL2 (PMID 33049266)

The compound results in decreased expression of protein:
- EPHA4 (PMID 33049266)

Effects on cell and tissue processes:
- [the compound affects somite development] which results in increased apoptotic chromosome condensation, in Embryo, Nonmammalian, Somites, Cell Nucleus (PMID 33049266)
- the compound results in increased apoptotic chromosome condensation, in Embryo, Nonmammalian, Somites, Cell Nucleus (PMID 33049266)
- the compound results in increased cell death, in Embryo, Nonmammalian, Neural Tube, Tail (PMID 33049266)
- the compound results in increased cell death, in Embryo, Nonmammalian, Somites (PMID 33049266)
- the compound affects embryo development, in Embryo, Nonmammalian, Extremities (PMID 33049266)
- the compound affects embryo development, in Embryo, Nonmammalian, Neural Tube (PMID 33049266)
- the compound affects embryo development, in Embryo, Nonmammalian, Mesencephalon (PMID 33049266)
- the compound affects embryo development, in Embryo, Nonmammalian, Eye (PMID 33049266)
- the compound affects embryo development, in Embryo, Nonmammalian, Face (PMID 33049266)
- the compound affects somite development, in Embryo, Nonmammalian, Somites (PMID 33049266)

Compound: Y 27632 (MeSH C108830)
